Organism: Homo sapiens
Source: kinase.com, family

Members (20):
1. CDK1, CDK10, CDK11A, CDK12, CDK13, CDK14, CDK15, CDK16, CDK17, CDK18, CDK19, CDK2, CDK20, CDK3, CDK4, CDK5, CDK6, CDK7, CDK8, CDK9

Category: CDK